Curated chemical-gene interactions, Comparative Toxicogenomics Database (part 14 of 20)
Organism: Mus musculus

- [diethyl phthalate co-treated with the compound co-treated with diisononyl phthalate co-treated with Dibutyl Phthalate co-treated with diisobutyl phthalate co-treated with butylbenzyl phthalate] affects the expression of RNF145 mRNA (PMID 39150890)
- [Dibutyl Phthalate co-treated with the compound co-treated with butylbenzyl phthalate] affects the expression of RNPS1 protein (PMID 38995844)
- [Tetrachlorodibenzodioxin co-treated with 2,4,5,2',4',5'-hexachlorobiphenyl co-treated with the compound co-treated with bisphenol A] results in increased expression of RORC mRNA (PMID 28433925)
- [Streptozocin co-treated with the compound] results in increased expression of RPL26 mRNA (PMID 31606821)
- [diethyl phthalate co-treated with the compound co-treated with diisononyl phthalate co-treated with Dibutyl Phthalate co-treated with diisobutyl phthalate co-treated with butylbenzyl phthalate] affects the expression of RRAS2 mRNA (PMID 39150890)
- [the compound co-treated with Dibutyl Phthalate co-treated with butylbenzyl phthalate co-treated with 4-nonylphenol co-treated with 4-tert-octylphenol] results in increased expression of RTRAF mRNA (PMID 30698749)
- the compound affects the reaction [[Dexamethasone co-treated with Ascorbic Acid co-treated with beta-glycerophosphoric acid] affects the expression of RUNX2 mRNA] (PMID 28921615)
- the compound affects the reaction [[Dexamethasone co-treated with Ascorbic Acid co-treated with beta-glycerophosphoric acid] affects the expression of RUNX2 protein] (PMID 28921615)
- Lithium Chloride affects the reaction [the compound affects the reaction [[Dexamethasone co-treated with Ascorbic Acid co-treated with beta-glycerophosphoric acid] affects the expression of RUNX2 protein]] (PMID 28921615)
- the compound inhibits the reaction [[Streptozocin co-treated with Dietary Fats] results in decreased expression of RWDD2A mRNA] (PMID 33484791)
- the compound inhibits the reaction [[Streptozocin co-treated with Dietary Fats] results in increased expression of SAA1 mRNA] (PMID 33484791)
- the compound inhibits the reaction [[Streptozocin co-treated with Dietary Fats] results in increased expression of SAA2 mRNA] (PMID 33484791)
- the compound inhibits the reaction [[Streptozocin co-treated with Dietary Fats] results in increased expression of SAA3 mRNA] (PMID 33484791)
- [diethyl phthalate co-treated with the compound co-treated with diisononyl phthalate co-treated with Dibutyl Phthalate co-treated with diisobutyl phthalate co-treated with butylbenzyl phthalate] affects the expression of SAA3 mRNA (PMID 39150890)
- [diethyl phthalate co-treated with the compound co-treated with diisononyl phthalate co-treated with Dibutyl Phthalate co-treated with diisobutyl phthalate co-treated with butylbenzyl phthalate] affects the expression of SAMD4B mRNA (PMID 39150890)
- [Tetrachlorodibenzodioxin co-treated with 2,4,5,2',4',5'-hexachlorobiphenyl co-treated with the compound co-treated with bisphenol A] results in decreased expression of SC5D mRNA (PMID 28433925)
- [Tetrachlorodibenzodioxin co-treated with 2,4,5,2',4',5'-hexachlorobiphenyl co-treated with the compound co-treated with bisphenol A] results in decreased expression of SCAP mRNA (PMID 28433925)
- the compound inhibits the reaction [[Streptozocin co-treated with Dietary Fats] results in increased expression of SCARA5 mRNA] (PMID 33484791)
- [diethyl phthalate co-treated with the compound co-treated with diisononyl phthalate co-treated with Dibutyl Phthalate co-treated with diisobutyl phthalate co-treated with butylbenzyl phthalate] affects the expression of SCARA5 mRNA (PMID 39150890)
- [dimethyl phthalate co-treated with diethyl phthalate co-treated with Dibutyl Phthalate co-treated with butylbenzyl phthalate co-treated with the compound] results in increased expression of SCARB1 mRNA (PMID 35739735)
- [bisphenol A co-treated with the compound co-treated with Dibutyl Phthalate co-treated with butylbenzyl phthalate co-treated with diethyl phthalate co-treated with di-n-octyl phthalate co-treated with diisodecyl phthalate co-treated with diisononyl phthalate] results in increased expression of SCD1 mRNA (PMID 35739755)
- [Dietary Sucrose co-treated with Dietary Fats co-treated with bisphenol A co-treated with the compound co-treated with Tetrachlorodibenzodioxin co-treated with 2,4,5,2',4',5'-hexachlorobiphenyl] results in increased expression of SCD1 mRNA (PMID 30722647)
- [the compound results in increased abundance of mono-(2-ethylhexyl)phthalate] which results in increased expression of SCD1 mRNA (PMID 38730545)
- [diethyl phthalate co-treated with the compound co-treated with diisononyl phthalate co-treated with Dibutyl Phthalate co-treated with diisobutyl phthalate co-treated with butylbenzyl phthalate] affects the expression of SCD4 mRNA (PMID 39150890)
- [Streptozocin co-treated with the compound] results in decreased expression of SCG2 mRNA (PMID 31606821)
- [diethyl phthalate co-treated with the compound co-treated with diisononyl phthalate co-treated with Dibutyl Phthalate co-treated with diisobutyl phthalate co-treated with butylbenzyl phthalate] affects the expression of SCG5 mRNA (PMID 39150890)
- [bisphenol A co-treated with the compound] results in decreased expression of SCGB1B27 mRNA (PMID 22828881)
- the compound results in decreased methylation of and results in decreased expression of SDK2 mRNA (PMID 34120004)
- [Tetrachlorodibenzodioxin co-treated with 2,4,5,2',4',5'-hexachlorobiphenyl co-treated with the compound co-treated with bisphenol A] results in decreased expression of SDR9C7 mRNA (PMID 28433925)
- [diethyl phthalate co-treated with the compound co-treated with diisononyl phthalate co-treated with Dibutyl Phthalate co-treated with diisobutyl phthalate co-treated with butylbenzyl phthalate] affects the expression of SELENOP mRNA (PMID 39150890)
- [Tetrachlorodibenzodioxin co-treated with bisphenol A co-treated with 2,4,5,2',4',5'-hexachlorobiphenyl co-treated with the compound co-treated with Dietary Fats] results in decreased expression of SELENOP mRNA (PMID 23756648)
- [diethyl phthalate co-treated with the compound co-treated with diisononyl phthalate co-treated with Dibutyl Phthalate co-treated with diisobutyl phthalate co-treated with butylbenzyl phthalate] affects the expression of SEMA7A mRNA (PMID 39150890)
- [Streptozocin co-treated with the compound] results in decreased expression of SERPINA16 mRNA (PMID 31606821)
- [Streptozocin co-treated with Dietary Fats co-treated with the compound] results in decreased expression of SERPINA4-PS1 mRNA (PMID 33484791)
- [diethyl phthalate co-treated with the compound co-treated with diisononyl phthalate co-treated with Dibutyl Phthalate co-treated with diisobutyl phthalate co-treated with butylbenzyl phthalate] affects the expression of SERPINB1A mRNA (PMID 39150890)
- [diethyl phthalate co-treated with the compound co-treated with diisononyl phthalate co-treated with Dibutyl Phthalate co-treated with diisobutyl phthalate co-treated with butylbenzyl phthalate] affects the expression of SERPINB6B mRNA (PMID 39150890)
- [diethyl phthalate co-treated with the compound co-treated with diisononyl phthalate co-treated with Dibutyl Phthalate co-treated with diisobutyl phthalate co-treated with butylbenzyl phthalate] affects the expression of SERPINB9E mRNA (PMID 39150890)
- [diethyl phthalate co-treated with the compound co-treated with Dibutyl Phthalate co-treated with diisobutyl phthalate co-treated with diisononyl phthalate co-treated with butylbenzyl phthalate] results in decreased secretion of SERPINF1 protein (PMID 38954831)
- [diethyl phthalate co-treated with the compound co-treated with diisononyl phthalate co-treated with Dibutyl Phthalate co-treated with diisobutyl phthalate co-treated with butylbenzyl phthalate] affects the expression of SERPINF1 mRNA (PMID 39150890)
- [Streptozocin co-treated with the compound] results in decreased expression of SERPINI2 mRNA (PMID 31606821)
- [Dibutyl Phthalate co-treated with the compound co-treated with butylbenzyl phthalate] affects the expression of SF3B1 protein (PMID 38995844)
- [diethyl phthalate co-treated with the compound co-treated with diisononyl phthalate co-treated with Dibutyl Phthalate co-treated with diisobutyl phthalate co-treated with butylbenzyl phthalate] affects the expression of SFRP1 mRNA (PMID 39150890)
- [diethyl phthalate co-treated with the compound co-treated with diisononyl phthalate co-treated with Dibutyl Phthalate co-treated with diisobutyl phthalate co-treated with butylbenzyl phthalate] affects the expression of SFRP2 mRNA (PMID 39150890)
- SLAMF1 protein promotes the reaction [the compound results in increased expression of SH2D1A mRNA] (PMID 31403359)
- SLAMF1 protein promotes the reaction [the compound results in increased expression of SH2D1A protein] (PMID 31403359)
- [diethyl phthalate co-treated with the compound co-treated with diisononyl phthalate co-treated with Dibutyl Phthalate co-treated with diisobutyl phthalate co-treated with butylbenzyl phthalate] affects the expression of SH3BP4 mRNA (PMID 39150890)
- [diethyl phthalate co-treated with the compound co-treated with diisononyl phthalate co-treated with Dibutyl Phthalate co-treated with diisobutyl phthalate co-treated with butylbenzyl phthalate] affects the expression of SH3BP5 mRNA (PMID 39150890)
- [diethyl phthalate co-treated with the compound co-treated with diisononyl phthalate co-treated with Dibutyl Phthalate co-treated with diisobutyl phthalate co-treated with butylbenzyl phthalate] affects the expression of SH3BP5L mRNA (PMID 39150890)
- the compound inhibits the reaction [Streptozocin results in increased expression of SHC1 protein] (PMID 31606821)
- the compound promotes the reaction [Streptozocin results in decreased phosphorylation of SHC1 protein] (PMID 31606821)
- [Streptozocin co-treated with the compound] results in increased expression of SHC2 mRNA (PMID 31606821)
- [Streptozocin co-treated with the compound] results in decreased expression of SIGLECG mRNA (PMID 31606821)
- [Tetrachlorodibenzodioxin co-treated with 2,4,5,2',4',5'-hexachlorobiphenyl co-treated with the compound co-treated with bisphenol A] results in decreased expression of SIGMAR1 mRNA (PMID 28433925)
- [diethyl phthalate co-treated with the compound co-treated with diisononyl phthalate co-treated with Dibutyl Phthalate co-treated with diisobutyl phthalate co-treated with butylbenzyl phthalate] affects the expression of SIK1 mRNA (PMID 39150890)
- [Tetrachlorodibenzodioxin co-treated with 2,4,5,2',4',5'-hexachlorobiphenyl co-treated with the compound co-treated with bisphenol A] results in increased expression of SIK1 mRNA (PMID 28433925)
- Lycopene inhibits the reaction [the compound results in increased expression of SIRT1 protein] (PMID 33908429)
- Lycopene inhibits the reaction [the compound results in increased expression of SIRT3 protein] (PMID 33908429)
- [diethyl phthalate co-treated with the compound co-treated with diisononyl phthalate co-treated with Dibutyl Phthalate co-treated with diisobutyl phthalate co-treated with butylbenzyl phthalate] results in increased expression of SIX1 mRNA (PMID 40323316)
- [diethyl phthalate co-treated with the compound co-treated with diisononyl phthalate co-treated with Dibutyl Phthalate co-treated with diisobutyl phthalate co-treated with butylbenzyl phthalate] affects the expression of SIX4 mRNA (PMID 39150890)
- [diethyl phthalate co-treated with the compound co-treated with diisononyl phthalate co-treated with Dibutyl Phthalate co-treated with diisobutyl phthalate co-treated with butylbenzyl phthalate] affects the expression of SLAIN1 mRNA (PMID 39150890)
- [diethyl phthalate co-treated with the compound co-treated with diisononyl phthalate co-treated with Dibutyl Phthalate co-treated with diisobutyl phthalate co-treated with butylbenzyl phthalate] affects the expression of SLC12A2 mRNA (PMID 39150890)
- [diethyl phthalate co-treated with the compound co-treated with diisononyl phthalate co-treated with Dibutyl Phthalate co-treated with diisobutyl phthalate co-treated with butylbenzyl phthalate] affects the expression of SLC12A7 mRNA (PMID 39150890)
- the compound inhibits the reaction [[Streptozocin co-treated with Dietary Fats] results in increased expression of SLC13A5 mRNA] (PMID 33484791)
- [diethyl phthalate co-treated with the compound co-treated with diisononyl phthalate co-treated with Dibutyl Phthalate co-treated with diisobutyl phthalate co-treated with butylbenzyl phthalate] affects the expression of SLC13A5 mRNA (PMID 39150890)
- [diethyl phthalate co-treated with the compound co-treated with diisononyl phthalate co-treated with Dibutyl Phthalate co-treated with diisobutyl phthalate co-treated with butylbenzyl phthalate] affects the expression of SLC16A3 mRNA (PMID 39150890)
- [diethyl phthalate co-treated with the compound co-treated with diisononyl phthalate co-treated with Dibutyl Phthalate co-treated with diisobutyl phthalate co-treated with butylbenzyl phthalate] affects the expression of SLC16A6 mRNA (PMID 39150890)
- [bisphenol A co-treated with the compound co-treated with diethyl phthalate co-treated with diisononyl phthalate co-treated with di-n-octyl phthalate co-treated with Dibutyl Phthalate co-treated with butylbenzyl phthalate co-treated with diisodecyl phthalate] results in decreased expression of SLC1A5 mRNA (PMID 37364641)
- [diethyl phthalate co-treated with the compound co-treated with diisononyl phthalate co-treated with Dibutyl Phthalate co-treated with diisobutyl phthalate co-treated with butylbenzyl phthalate] affects the expression of SLC1A6 mRNA (PMID 39150890)
- [diethyl phthalate co-treated with the compound co-treated with diisononyl phthalate co-treated with Dibutyl Phthalate co-treated with diisobutyl phthalate co-treated with butylbenzyl phthalate] affects the expression of SLC20A1 mRNA (PMID 39150890)
- [Streptozocin co-treated with the compound] results in decreased expression of SLC22A12 mRNA (PMID 31606821)
- [Streptozocin co-treated with Dietary Fats co-treated with the compound] results in increased expression of SLC22A29 mRNA (PMID 33484791)
- [[Polystyrenes results in increased abundance of Microplastics] which co-treated with the compound] results in decreased expression of SLC22A5 mRNA (PMID 36174316)
- [Streptozocin co-treated with the compound] results in decreased expression of SLC22A6 mRNA (PMID 31606821)
- [Streptozocin co-treated with the compound] results in decreased expression of SLC22A8 mRNA (PMID 31606821)
- [Streptozocin co-treated with the compound] results in decreased expression of SLC23A3 mRNA (PMID 31606821)
- [diethyl phthalate co-treated with the compound co-treated with diisononyl phthalate co-treated with Dibutyl Phthalate co-treated with diisobutyl phthalate co-treated with butylbenzyl phthalate] affects the expression of SLC24A3 mRNA (PMID 39150890)
- [diethyl phthalate co-treated with the compound co-treated with diisononyl phthalate co-treated with Dibutyl Phthalate co-treated with diisobutyl phthalate co-treated with butylbenzyl phthalate] affects the expression of SLC25A15 mRNA (PMID 39150890)
- [Tetrachlorodibenzodioxin co-treated with 2,4,5,2',4',5'-hexachlorobiphenyl co-treated with the compound co-treated with bisphenol A] results in increased expression of SLC25A20 mRNA (PMID 28433925)
- [diethyl phthalate co-treated with the compound co-treated with diisononyl phthalate co-treated with Dibutyl Phthalate co-treated with diisobutyl phthalate co-treated with butylbenzyl phthalate] affects the expression of SLC25A51 mRNA (PMID 39150890)
- [diethyl phthalate co-treated with the compound co-treated with diisononyl phthalate co-treated with Dibutyl Phthalate co-treated with diisobutyl phthalate co-treated with butylbenzyl phthalate] affects the expression of SLC27A1 mRNA (PMID 39150890)
- [Tetrachlorodibenzodioxin co-treated with 2,4,5,2',4',5'-hexachlorobiphenyl co-treated with the compound co-treated with bisphenol A] results in increased expression of SLC27A1 mRNA (PMID 28433925)
- [Tetrachlorodibenzodioxin co-treated with 2,4,5,2',4',5'-hexachlorobiphenyl co-treated with the compound co-treated with bisphenol A] results in increased expression of SLC27A2 mRNA (PMID 28433925)
- [Dietary Sucrose co-treated with Dietary Fats co-treated with bisphenol A co-treated with the compound co-treated with Tetrachlorodibenzodioxin co-treated with 2,4,5,2',4',5'-hexachlorobiphenyl] results in decreased expression of SLC27A4 mRNA (PMID 30722647)
- [diethyl phthalate co-treated with the compound co-treated with diisononyl phthalate co-treated with Dibutyl Phthalate co-treated with diisobutyl phthalate co-treated with butylbenzyl phthalate] affects the expression of SLC27A6 mRNA (PMID 39150890)
- [bisphenol A co-treated with the compound co-treated with diethyl phthalate co-treated with diisononyl phthalate co-treated with di-n-octyl phthalate co-treated with Dibutyl Phthalate co-treated with butylbenzyl phthalate co-treated with diisodecyl phthalate] results in decreased expression of SLC2A1 mRNA (PMID 37364641)
- [bisphenol A co-treated with the compound co-treated with Dibutyl Phthalate co-treated with butylbenzyl phthalate co-treated with diethyl phthalate co-treated with di-n-octyl phthalate co-treated with diisodecyl phthalate co-treated with diisononyl phthalate] results in increased expression of SLC2A2 mRNA (PMID 35739755)
- Thiamine inhibits the reaction [the compound results in increased expression of SLC2A2 mRNA] (PMID 31706747)
- [bisphenol A co-treated with the compound co-treated with diethyl phthalate co-treated with diisononyl phthalate co-treated with di-n-octyl phthalate co-treated with Dibutyl Phthalate co-treated with butylbenzyl phthalate co-treated with diisodecyl phthalate] results in decreased expression of SLC2A3 protein (PMID 37364641)
- [Streptozocin co-treated with the compound] results in decreased expression of SLC2A3 mRNA (PMID 31606821)
- the compound promotes the reaction [[Streptozocin co-treated with Dietary Fats] results in decreased expression of SLC2A4 protein] (PMID 33484791)
- the compound promotes the reaction [Streptozocin results in decreased expression of SLC2A4 protein] (PMID 31606821)
- [Streptozocin co-treated with the compound] results in decreased expression of SLC30A2 mRNA (PMID 31606821)
- [diethyl phthalate co-treated with the compound co-treated with diisononyl phthalate co-treated with Dibutyl Phthalate co-treated with diisobutyl phthalate co-treated with butylbenzyl phthalate] affects the expression of SLC36A2 mRNA (PMID 39150890)
- [Tetrachlorodibenzodioxin co-treated with 2,4,5,2',4',5'-hexachlorobiphenyl co-treated with the compound co-treated with bisphenol A] results in increased expression of SLC37A4 mRNA (PMID 28433925)
- [diethyl phthalate co-treated with the compound co-treated with diisononyl phthalate co-treated with Dibutyl Phthalate co-treated with diisobutyl phthalate co-treated with butylbenzyl phthalate] affects the expression of SLC38A3 mRNA (PMID 39150890)
- [diethyl phthalate co-treated with the compound co-treated with diisononyl phthalate co-treated with Dibutyl Phthalate co-treated with diisobutyl phthalate co-treated with butylbenzyl phthalate] affects the expression of SLC38A5 mRNA (PMID 39150890)
- [Streptozocin co-treated with the compound] results in decreased expression of SLC38A5 mRNA (PMID 31606821)
- [Streptozocin co-treated with the compound] results in decreased expression of SLC39A5 mRNA (PMID 31606821)
- Apigenin inhibits the reaction [the compound results in decreased expression of SLC3A2 mRNA] (PMID 35500696)
- [Streptozocin co-treated with the compound] results in decreased expression of SLC5A12 mRNA (PMID 31606821)
- [diethyl phthalate co-treated with the compound co-treated with diisononyl phthalate co-treated with Dibutyl Phthalate co-treated with diisobutyl phthalate co-treated with butylbenzyl phthalate] affects the expression of SLC5A7 mRNA (PMID 39150890)
- [Streptozocin co-treated with the compound] results in decreased expression of SLC6A15 mRNA (PMID 31606821)
- the compound inhibits the reaction [[Streptozocin co-treated with Dietary Fats] results in increased expression of SLC6A20A mRNA] (PMID 33484791)
- the compound promotes the reaction [[Streptozocin co-treated with Dietary Fats co-treated with Dietary Sugars] results in decreased activity of SLC6A4 protein] (PMID 32303808)
- the compound promotes the reaction [[Streptozocin co-treated with Dietary Fats co-treated with Dietary Sugars] results in decreased expression of SLC6A4 mRNA] (PMID 32303808)
- [diethyl phthalate co-treated with the compound co-treated with diisononyl phthalate co-treated with Dibutyl Phthalate co-treated with diisobutyl phthalate co-treated with butylbenzyl phthalate] affects the expression of SLC6A7 mRNA (PMID 39150890)
- Apigenin inhibits the reaction [the compound results in decreased expression of SLC7A11 mRNA] (PMID 35500696)
- ferrostatin-1 inhibits the reaction [the compound results in decreased expression of SLC7A11 protein] (PMID 36438553)
- [Streptozocin co-treated with the compound] results in decreased expression of SLC7A3 mRNA (PMID 31606821)
- [diethyl phthalate co-treated with the compound co-treated with diisononyl phthalate co-treated with Dibutyl Phthalate co-treated with diisobutyl phthalate co-treated with butylbenzyl phthalate] affects the expression of SLC7A7 mRNA (PMID 39150890)
- [diethyl phthalate co-treated with the compound co-treated with diisononyl phthalate co-treated with Dibutyl Phthalate co-treated with diisobutyl phthalate co-treated with butylbenzyl phthalate] affects the expression of SLC7A8 mRNA (PMID 39150890)
- [diethyl phthalate co-treated with the compound co-treated with diisononyl phthalate co-treated with Dibutyl Phthalate co-treated with diisobutyl phthalate co-treated with butylbenzyl phthalate] affects the expression of SLC8A1 mRNA (PMID 39150890)
- [diethyl phthalate co-treated with the compound co-treated with diisononyl phthalate co-treated with Dibutyl Phthalate co-treated with diisobutyl phthalate co-treated with butylbenzyl phthalate] affects the expression of SLC9A3R1 mRNA (PMID 39150890)
- [Streptozocin co-treated with the compound] results in decreased expression of SLCO1A6 mRNA (PMID 31606821)
- [Streptozocin co-treated with the compound] results in decreased expression of SLCO4A1 mRNA (PMID 31606821)
- [diethyl phthalate co-treated with the compound co-treated with diisononyl phthalate co-treated with Dibutyl Phthalate co-treated with diisobutyl phthalate co-treated with butylbenzyl phthalate] affects the expression of SLFN2 mRNA (PMID 39150890)
- [diethyl phthalate co-treated with the compound co-treated with diisononyl phthalate co-treated with Dibutyl Phthalate co-treated with diisobutyl phthalate co-treated with butylbenzyl phthalate] affects the expression of SLIT3 mRNA (PMID 39150890)
- [diethyl phthalate co-treated with the compound co-treated with diisononyl phthalate co-treated with Dibutyl Phthalate co-treated with diisobutyl phthalate co-treated with butylbenzyl phthalate] affects the expression of SMAD7 mRNA (PMID 39150890)
- [Streptozocin co-treated with the compound] results in increased expression of SMOK3C mRNA (PMID 31606821)
- [diethyl phthalate co-treated with the compound co-treated with diisononyl phthalate co-treated with Dibutyl Phthalate co-treated with diisobutyl phthalate co-treated with butylbenzyl phthalate] affects the expression of SMPD3 mRNA (PMID 39150890)
- the compound inhibits the reaction [[Streptozocin co-treated with Dietary Fats] results in increased expression of SNCB mRNA] (PMID 33484791)
- [diethyl phthalate co-treated with the compound co-treated with diisononyl phthalate co-treated with Dibutyl Phthalate co-treated with diisobutyl phthalate co-treated with butylbenzyl phthalate] affects the expression of SNN mRNA (PMID 39150890)
- [diethyl phthalate co-treated with the compound co-treated with diisononyl phthalate co-treated with Dibutyl Phthalate co-treated with diisobutyl phthalate co-treated with butylbenzyl phthalate] affects the expression of SNTB1 mRNA (PMID 39150890)
- [diethyl phthalate co-treated with the compound co-treated with diisononyl phthalate co-treated with Dibutyl Phthalate co-treated with diisobutyl phthalate co-treated with butylbenzyl phthalate] affects the expression of SOAT1 mRNA (PMID 39150890)
- [Tetrachlorodibenzodioxin co-treated with 2,4,5,2',4',5'-hexachlorobiphenyl co-treated with the compound co-treated with bisphenol A] results in decreased expression of SOAT2 mRNA (PMID 28433925)
- [diethyl phthalate co-treated with the compound co-treated with diisononyl phthalate co-treated with Dibutyl Phthalate co-treated with diisobutyl phthalate co-treated with butylbenzyl phthalate] affects the expression of SOCS3 mRNA (PMID 39150890)
- Acetylcysteine inhibits the reaction [the compound results in decreased activity of SOD1 protein] (PMID 22155089)
- Acetylcysteine inhibits the reaction [the compound results in decreased expression of SOD1 mRNA] (PMID 22155089)
- [diethyl phthalate co-treated with Dibutyl Phthalate co-treated with diisobutyl phthalate co-treated with the compound co-treated with butylbenzyl phthalate co-treated with diisononyl phthalate] results in decreased expression of SOD1 mRNA (PMID 39947446)
- [diethyl phthalate co-treated with the compound co-treated with Dibutyl Phthalate co-treated with diisononyl phthalate co-treated with diisobutyl phthalate co-treated with butylbenzyl phthalate] results in decreased expression of SOD1 mRNA (PMID 28013214)
- Lycopene inhibits the reaction [the compound results in increased expression of SOD1 mRNA] (PMID 35917956)
- Lycopene promotes the reaction [the compound results in decreased expression of SOD1 protein] (PMID 36610486)
- Lycopene inhibits the reaction [the compound results in increased expression of SOD2 mRNA] (PMID 35917956)
- Lycopene inhibits the reaction [the compound results in increased expression of SOD2 protein] (PMID 33908429, 36610486)
- Lycopene inhibits the reaction [the compound results in increased expression of SOD3 mRNA] (PMID 35917956, 36610486)
- [diethyl phthalate co-treated with the compound co-treated with diisononyl phthalate co-treated with Dibutyl Phthalate co-treated with diisobutyl phthalate co-treated with butylbenzyl phthalate] affects the expression of SORD mRNA (PMID 39150890)
- [diethyl phthalate co-treated with the compound co-treated with diisononyl phthalate co-treated with Dibutyl Phthalate co-treated with diisobutyl phthalate co-treated with butylbenzyl phthalate] affects the expression of SOX9 mRNA (PMID 39150890)
- [the compound co-treated with Dibutyl Phthalate co-treated with butylbenzyl phthalate co-treated with 4-nonylphenol co-treated with 4-tert-octylphenol] results in decreased expression of SP1 mRNA (PMID 28611354, 29029336)
- [diethyl phthalate co-treated with the compound co-treated with diisononyl phthalate co-treated with Dibutyl Phthalate co-treated with diisobutyl phthalate co-treated with butylbenzyl phthalate] affects the expression of SPATA13 mRNA (PMID 39150890)
- [Streptozocin co-treated with the compound] results in increased expression of SPATC1 mRNA (PMID 31606821)
- [diethyl phthalate co-treated with the compound co-treated with diisononyl phthalate co-treated with Dibutyl Phthalate co-treated with diisobutyl phthalate co-treated with butylbenzyl phthalate] affects the expression of SPECC1 mRNA (PMID 39150890)
- [Streptozocin co-treated with the compound] results in decreased expression of SPINK1 mRNA (PMID 31606821)
- [the compound co-treated with Dietary Fats] results in increased expression of SPP1 mRNA (PMID 34303773)
- [Streptozocin co-treated with Dietary Fats co-treated with the compound] results in decreased expression of SPRR2A1 mRNA (PMID 33484791)
- the compound inhibits the reaction [[Streptozocin co-treated with Dietary Fats] results in increased expression of SPRR2A2 mRNA] (PMID 33484791)
- [Streptozocin co-treated with Dietary Fats co-treated with the compound] results in decreased expression of SPRR2A2 mRNA (PMID 33484791)
- [bisphenol A co-treated with the compound co-treated with Dibutyl Phthalate co-treated with butylbenzyl phthalate co-treated with diethyl phthalate co-treated with di-n-octyl phthalate co-treated with diisodecyl phthalate co-treated with diisononyl phthalate] results in increased expression of SQLE mRNA (PMID 35739755)
- [diethyl phthalate co-treated with the compound co-treated with diisononyl phthalate co-treated with Dibutyl Phthalate co-treated with diisobutyl phthalate co-treated with butylbenzyl phthalate] affects the expression of SQLE mRNA (PMID 39150890)
- [Tetrachlorodibenzodioxin co-treated with 2,4,5,2',4',5'-hexachlorobiphenyl co-treated with the compound co-treated with bisphenol A] results in decreased expression of SQLE mRNA (PMID 28433925)
- Lycopene inhibits the reaction [the compound results in increased expression of SQSTM1 mRNA] (PMID 36583613)
- Lycopene inhibits the reaction [the compound results in increased expression of SQSTM1 protein] (PMID 36583613)
- TFEB protein inhibits the reaction [the compound results in increased expression of SQSTM1 protein] (PMID 38488668)
- icariin inhibits the reaction [the compound results in decreased phosphorylation of SRC protein] (PMID 35259346)
- [bisphenol A co-treated with Tetrachlorodibenzodioxin co-treated with 2,4,5,2',4',5'-hexachlorobiphenyl co-treated with the compound] affects the reaction [[Dietary Fats co-treated with Sucrose] affects the expression of SREBF1 mRNA] (PMID 25909471)
- [Dietary Fats co-treated with the compound] results in increased expression of SREBF1 mRNA (PMID 38199361)

Compound: Diethylhexyl Phthalate (MeSH D004051)
